A mathematical model (Mammalia)

Compartments: alveolar air (size 1) ; urine (size 1) ; adipose tissue (size 14.63) ; richly perfused tissue (size 7.35) ; liver (size 1.68) ; arterial blood (size 1.58667) ; venous blood (size 3.17333) ; viable epidermis exposed skin (size 0.2318) ; viable epidermis unexposed skin (size 2.0862) ; stratum corneum exposed skin (size 0.0019) ; stratum corneum unexposed skin (size 0.0171) ; poorly perfused tissue (size 32.243) ; gut (size 1) 

Species
- amount of chemical in fat tissues: symbol QFat; in adipose tissue; initial 0
- amount of chemical in richly tissues: symbol QRich; in richly perfused tissue; initial 0
- amount of chemical in poor tissues: symbol QPoor; in poorly perfused tissue; initial 0
- amount of chemical in liver: symbol QLiver; in liver; initial 0
- amount of chemical metabolized (cumulated): symbol QMetab; in liver; initial 0
- amount of chemical in gut lumen: symbol QGut; in gut; initial 1
- amount of chemical in viable epidermis of unexposed skin: symbol QSkin_u; in viable epidermis unexposed skin; initial 0
- amount of chemical in viable epidermis of exposed skin: symbol QSkin_e; in viable epidermis exposed skin; initial 0
- amount of chemical in skin stratum corneum of unexposed skin: symbol QSkin_sc_u; in stratum corneum unexposed skin; initial 0
- amount of chemical in skin stratum corneum of exposed skin: symbol QSkin_sc_e; in stratum corneum exposed skin; initial 0
- amount of chemical in arterial blood: symbol QArt; in arterial blood; initial 0
- amount of chemical in venous blood: symbol QVen; in venous blood; initial 0
- amount of chemical excreted in urine (cumulated): symbol QExcret; in urine; initial 0
- amount of chemical in alveolar air: symbol QAir; in alveolar air; initial 0

Reactions
1. _J0: amount of chemical in arterial blood <=> amount of chemical in alveolar air
   rate = Falv * QArt / Art / PCAir
2. _J1: amount of chemical in alveolar air <=> amount of chemical in arterial blood
   rate = FBlood * QAir / Air
3. _J2: amount of chemical in arterial blood <=> amount of chemical in fat tissues
   rate = FFat * QArt / Art
4. _J3: amount of chemical in fat tissues <=> amount of chemical in venous blood
   rate = FFat * QFat / Fat / PCFat
5. _J4: amount of chemical in arterial blood <=> amount of chemical in richly tissues
   rate = FRich * QArt / Art
6. _J5: amount of chemical in richly tissues <=> amount of chemical in venous blood
   rate = FRich * QRich / Rich / PCRich
7. _J6: amount of chemical in arterial blood <=> amount of chemical in poor tissues
   rate = FPoor * QArt / Art
8. _J7: amount of chemical in poor tissues <=> amount of chemical in venous blood
   rate = FPoor * QPoor / Poor / PCPoor
9. _J8: amount of chemical in arterial blood <=> amount of chemical in liver
   rate = FLiver * QArt / Art
10. _J9: amount of chemical in liver <=> amount of chemical in venous blood
   rate = FLiver * QLiver / Liver / PCLiver
11. _J10: amount of chemical in gut lumen <=> amount of chemical in liver
   rate = kGut * QGut
12. _J11: amount of chemical in arterial blood <=> amount of chemical in viable epidermis of unexposed skin
   rate = FSkin_u * QArt / Art
13. _J12: amount of chemical in viable epidermis of unexposed skin <=> amount of chemical in venous blood
   rate = FSkin_u * conc(QSkin_u, Skin_u) / PCSkin
14. _J13: amount of chemical in viable epidermis of unexposed skin <=> amount of chemical in skin stratum corneum of unexposed skin
   rate = f_su * conc(QSkin_u, Skin_u) / PCSkin_sc
15. _J14: amount of chemical in skin stratum corneum of unexposed skin <=> amount of chemical in viable epidermis of unexposed skin
   rate = f_su * conc(QSkin_sc_u, Skin_sc_u)
16. _J15: amount of chemical in arterial blood <=> amount of chemical in viable epidermis of exposed skin
   rate = FSkin_e * QArt / Art
17. _J16: amount of chemical in viable epidermis of exposed skin <=> amount of chemical in venous blood
   rate = FSkin_e * conc(QSkin_e, Skin_e) / PCSkin
18. _J17: amount of chemical in viable epidermis of exposed skin <=> amount of chemical in skin stratum corneum of exposed skin
   rate = f_se * conc(QSkin_e, Skin_e) / PCSkin_sc
19. _J18: amount of chemical in skin stratum corneum of exposed skin <=> amount of chemical in viable epidermis of exposed skin
   rate = f_se * conc(QSkin_sc_e, Skin_sc_e)
20. _J19: amount of chemical in venous blood <=> amount of chemical in arterial blood
   rate = FBlood * QVen / Ven
21. _J20: amount of chemical in liver <=> amount of chemical metabolized (cumulated)
   rate = fub * {metab_MM(Vmax, Km, PCLiver, QLiver, Liver) if Michaelis > 0.5; otherwise metab_MA(CLH, PCLiver, QLiver, Liver)}
22. _J21: amount of chemical in arterial blood <=> amount of chemical excreted in urine (cumulated)
   rate = Ke * fub * QArt / Art

Rules and equations
- Fat = BM * scVFat
- Rich = BM * scVRich
- Liver = BM * scVLiver
- Art = VBlood * scVArt
- Ven = VBlood - Art
- Skin_e = BSA * Height_vs * fSA_exposed
- Skin_u = BSA * Height_vs * (1 - fSA_exposed)
- Skin_sc_e = BSA * Height_sc * fSA_exposed
- Skin_sc_u = BSA * Height_sc * (1 - fSA_exposed)
- Poor = BM * (1 - scVFat - scVRich - scVLiver - scVBlood - 0.1) - Skin_e - Skin_u - Skin_sc_e - Skin_sc_u
- f_su = Kp_sc_vs * BSA * (1 - fSA_exposed)
- f_se = Kp_sc_vs * BSA * fSA_exposed
- VBlood = BM * scVBlood
- FBlood = scFBlood * BM
- FFat = FBlood * scFFat
- FPoor = FBlood * scFPoor
- FLiver = FBlood * scFLiver
- FSkin = FBlood * scFSkin
- FRich = FBlood - FFat - FPoor - FLiver - FSkin
- FSkin_e = FSkin * fSA_exposed
- FSkin_u = FSkin - FSkin_e

Functions
- conc(q, vol) = {q / vol if vol > 0; otherwise 0}
- metab_MM(Vmax, Km, PC, q, vol) = vol * Vmax * conc(q, vol) / (PC * Km + conc(q, vol))
- metab_MA(CLH, PC, q, vol) = CLH * conc(q, vol) / PC

Parameters
BM (body weight) = 70 10^3 gram; BSA (body surface area) = 190 10^-1 metre^2; scVFat (fat volume as fraction of total body weight) = 0.209 litre 10^3 gram^-1; scVRich (richly perfused tissues volume as fraction of total body weight) = 0.105 litre 10^3 gram^-1; scVLiver (liver volume as fraction of total body weight) = 0.024 litre 10^3 gram^-1; scVBlood (blood volume as fraction of total body weight) = 0.068 litre 10^3 gram^-1; scVArt (arterial blood volume as fraction of total blood volume) = 0.333333 dimensionless; scFBlood (total blood flow per unit mass) = 4.8 litre 10^3 gram^-1 3600*second^-1; scFFat (fraction of blood flow going to adipose tissue) = 0.085 dimensionless; scFPoor (fraction total blood flow going to poorly perfused tissue) = 0.12 dimensionless; scFLiver (fraction total blood flow going to liver) = 0.27 dimensionless; scFSkin (fraction total blood flow going to skin) = 0.05 dimensionless
fSA_exposed (fraction of skin surface area actually exposed) = 0.1 dimensionless; Height_sc (thickness stratum corneum) = 0.0001 10^-1 metre; Height_vs (thickness viable epidermis) = 0.0122 10^-1 metre; Falv (alveolar ventilation rate) = 2220 litre 3600*second^-1; PCFat (partition coefficient fat over blood) = 2.53 dimensionless; PCLiver (partition coefficient liver over blood) = 0.923 dimensionless; PCRich (partition coefficient poorly perfused tissue over blood) = 0.875 dimensionless; PCPoor (partition coefficient richly perfused tissue over blood) = 0.647 dimensionless; PCSkin_sc (partition coefficient viable skin over stratum corneum) = 0.889 dimensionless; PCSkin (partition coefficient viable skin over blood) = 0.889 dimensionless; PCAir (partition coefficient blood over air) = 1e+99 dimensionless; kGut (absorption rate constant gut) = 1 3600*second^-1
Kp_sc_vs (diffusion rate from stratum corneum to viable epidermis) = 0.01 10^-1 metre 3600*second^-1; Km (Michaelis-Menten constant liver) = 0 10^-3 mole; Michaelis (flag for Michaelis-Menten or linear metabolism) = 0 dimensionless; Vmax (maximum rate of metabolism in the liver) = 0 10^-3 mole litre^-1 3600*second^-1; CLH (hepatic clearance rate) = 132 litre 3600*second^-1; Ke (renal excretion rate) = 7.5 litre 3600*second^-1; fub (fraction unbound in blood) = 0.51 dimensionless

This is euromix (SBML model, repository Crispae/wasm-pk).

Organism: Mammalia